# N-Methyl-2-pyrrolidinone
KEGG compound C11118
Also called: 1-Methyl-2-pyrrolidinone; N-Methylpyrrolidone

## Properties
- Formula: C5H9NO
- Exact mass: 99.0684
- Mol weight: 99.13

## Cross-references
- CAS: 872-50-4
- PubChem: 13300
- ChEBI: 7307
- KNApSAcK: C00039855
- PDB-CCD: MB3[PDBj]
- J-GLOBAL: J26.033I
